MNXR170036: reaction in the MetaNetX namespace

Reaction: 2-(5Z,8Z,11Z,14Z-eicosatetraenoyl)-glycerol (MNXM1167) + O2 (MNXM735438) = 2-[15(S)-hydroperoxy-(5Z,8Z,11Z,13E)-eicosatetraenoyl]-glycerol (MNXM745183)
Mass and charge balanced.
Compounds:
- 2-(5Z,8Z,11Z,14Z-eicosatetraenoyl)-glycerol (MNXM1167; chebi:52392), C23H38O4, charge 0, SMILES CCCCC/C=C\C/C=C\C/C=C\C/C=C\CCCC(=O)OC(CO)CO
- O2 (MNXM735438; chebi:15379), O2, charge 0, SMILES O=O
- 2-[15(S)-hydroperoxy-(5Z,8Z,11Z,13E)-eicosatetraenoyl]-glycerol (MNXM745183; chebi:137187), C23H38O6, charge 0, SMILES CCCCC[C@@H](/C=C/C=C\C/C=C\C/C=C\CCCC(=O)OC(CO)CO)OO

The same reaction in each source database:
- Rhea 53332: 2-(5Z,8Z,11Z,14Z-eicosatetraenoyl)-glycerol + O2 = 2-[15(S)-hydroperoxy-(5Z,8Z,11Z,13E)-eicosatetraenoyl]-glycerol
